Organism: Listeria monocytogenes serotype 4b (strain F2365)

Sub-pathway: 7,8-dihydroneopterin triphosphate from GTP
Step 1 of 1: GTP cyclohydrolase 1, gene folE (LMOf2365_1962), UniProt Q71Y82, EC 3.5.4.16
  GTP + H2O = 7,8-dihydroneopterin 3'-triphosphate + formate + H(+) [RHEA:17473]
  Evidence for the pathway: by sequence model

Pathway: 7,8-dihydroneopterin triphosphate biosynthesis (cofactor biosynthesis) in Listeria monocytogenes serotype 4b (strain F2365).
